Organism: Geobacillus sp. (strain WCH70)

Sub-pathway: L-glutamate from L-proline
Step 2 of 2: 1-pyrroline-5-carboxylate dehydrogenase, gene rocA (GWCH70_0274), UniProt C5D4J5, EC 1.2.1.88
  L-glutamate 5-semialdehyde + NAD(+) + H2O = L-glutamate + NADH + 2 H(+) [RHEA:30235]
  Evidence for the pathway: by sequence model

Pathway: L-proline degradation into L-glutamate (amino-acid degradation) in Geobacillus sp. (strain WCH70).
